MNXR198161: Precorrin-6A reductase

Reaction: precorrin-6A + 2 H(+) + NADPH = NADP(+) + precorrin-6B
Mass and charge balanced.
Compounds:
- precorrin-6A (MNXM1368320; chebi:77872), C44H47N4O16, charge -7, SMILES C[C@]1(CCC(=O)[O-])C2=NC(=C1CC(=O)[O-])[C@]1(C)N/C(=C\C3=[NH+]C(=C(CCC(=O)[O-])[C@]3(C)CC(=O)[O-])C[C@]3(C)N=C(C2)C(CCC(=O)[O-])=C3CC(=O)[O-])[C@@H](CCC(=O)[O-])[C@]1(C)CC(=O)[O-]
- H(+) (MNXM1; mnx:PROTON), H, charge 1, SMILES [H+]
- NADPH (MNXM738702; chebi:57783), C21H26N7O17P3, charge -4, SMILES NC(=O)C1=CN([C@@H]2O[C@H](COP(=O)([O-])OP(=O)([O-])OC[C@H]3O[C@@H](N4C=NC5=C4N=CN=C5N)[C@H](OP(=O)([O-])[O-])[C@@H]3O)[C@@H](O)[C@H]2O)C=CC1
- NADP(+) (MNXM5; chebi:58349), C21H25N7O17P3, charge -3, SMILES NC(=O)C1=CC=C[N+]([C@@H]2O[C@H](COP(=O)([O-])OP(=O)([O-])OC[C@H]3O[C@@H](N4C=NC5=C4N=CN=C5N)[C@H](OP(=O)([O-])[O-])[C@@H]3O)[C@@H](O)[C@H]2O)=C1
- precorrin-6B (MNXM729283; chebi:58532), C44H50N4O16, charge -6, SMILES C[C@@]1(CC(=O)[O-])C2=NC(=C1CCC(=O)[O-])C[C@]1(C)[NH2+]/C(=C\C3=N[C@H]([C@H](CC(=O)[O-])[C@@]3(C)CCC(=O)[O-])[C@]3(C)[NH2+]/C(=C\2)[C@@H](CCC(=O)[O-])[C@]3(C)CC(=O)[O-])C(CCC(=O)[O-])=C1CC(=O)[O-]
EC numbers: 1.3.1.54 (precorrin-6A reductase)

The same reaction in each source database:
- BiGG CPC6R (Precorrin-6A reductase): Nicotinamide adenine dinucleotide phosphate + Cobalt-dihydro-precorrin 6 = H+ + Nicotinamide adenine dinucleotide phosphate - reduced + Cobalt-precorrin 6
- KEGG R05150 (precorrin-6Y:NADP+ oxidoreductase): Precorrin 6Y + NADP+ <=> Precorrin 6X + NADPH + H+
- MetaCyc 1.3.1.54-RXN: precorrin-6B + NADP+ <=> precorrin-6A + NADPH + H+
- Rhea 23408: precorrin-6B + NADP(+) = precorrin-6A + NADPH + 2 H(+)
